pyrimidine deoxyribonucleotides de novo biosynthesis II (MetaCyc pathway)

10 reactions in ModelSEED biochemistry, ordered through shared intermediates.

1. H2O + CO2 => Formate + CTP + H+
  unnamed reaction, rxn43505
2. CTP + 2 H+ + Reduced-flavodoxins <=> H2O + dCTP + Oxidized-flavodoxins
  RXN0-723.c, rxn26471
3. H2O + H+ + dCTP <=> NH3 + dUTP
  dCTP aminohydrolase, rxn01672; EC 3.5.4.13; dG'0 -6.0 +/- 0.7 kcal/mol (eQuilibrator)
4. H2O + dUTP => PPi + H+ + dUMP
  dUTP nucleotidohydrolase, rxn01519; EC 3.6.1.19, 3.6.1.23; dG'0 -9.5 +/- 1.6 kcal/mol (dGPredictor)
5. 5-10-Methylenetetrahydrofolate + dUMP => dTMP + Dihydrofolate
  5,10-Methylenetetrahydrofolate:dUMP C-methyltransferase, rxn01520; EC 2.1.1.45
6. ATP + dTMP <=> ADP + dTDP
  ATP:dTMP phosphotransferase, rxn01513; EC 2.7.4.12, 2.7.4.13, 2.7.4.9; dG'0 -0.2 +/- 0.0 kcal/mol (openTECR)
7. ATP + dTDP <=> ADP + TTP
  ATP:dTDP phosphotransferase, rxn01512; EC 2.7.4.6; dG'0 -0.3 +/- 1.5 kcal/mol (dGPredictor)
8. H2O + CO2 => Formate + UTP + H+
  unnamed reaction, rxn44805
9. UTP + 2 H+ + Reduced-flavodoxins <=> H2O + dUTP + Oxidized-flavodoxins
  RXN0-724.c, rxn26472
10. dUMP + METHYLENE-THF-GLU-N <=> dTMP + DIHYDROFOLATE-GLU-N
  unnamed reaction, rxn47426; EC 2.1.1.45

Classes: Pyrimidine Deoxyribonucleotide De Novo Biosynthesis; Pyrimidine Nucleotide De Novo Biosynthesis; 2'-Deoxyribonucleotide Biosynthesis; Pyrimidine Nucleotide Biosynthesis; Nucleoside and Nucleotide Biosynthesis

Contained in: superpathway of pyrimidine deoxyribonucleotides de novo biosynthesis (E. coli)